Regulon: FucR regulon
Species: Escherichia coli str. K-12 substr. MG1655
Database: RegPrecise 3
Biological process: Fucose utilization
Effector: L-fuculose-1-phosphate
Regulator family: DeoR
Regulator locus tag: b2805
Regulog: FucR - Enterobacteriales
Regulator type: Transcription factor
Regulation mode: activator
Size: 7 genes in 2 operons
Method: comparative genomics reconstruction; positions are relative to the first gene's start codon

Regulated operons:
Operon fucA-fucO
  Sites: ATGACCGTATTAATTGTTTGTGCCGAAAACGGTCAT at -284 (score 7.3); ATGACCGTTTTGATAAATATTTTTAAGAGCGGTCAT at -225 (score 6.3)
  fucA (b2800): L-fuculose phosphate aldolase (EC 4.1.2.17)
  fucO (b2799): Lactaldehyde reductase (EC 1.1.1.77)
Operon fucP-fucI-fucK-fucU-fucR
  Sites: ATGACCGCTCTTAAAAATATTTATCAAAACGGTCAT at -357 (score 6.3); ATGACCGTTTTCGGCACAAACAATTAATACGGTCAT at -298 (score 7.3)
  fucP (b2801): L-fucose transporter
  fucI (b2802): L-fucose isomerase (EC 5.3.1.25)
  fucK (b2803): L-fuculokinase (EC 2.7.1.51)
  fucU (b2804): L-fucose mutarotase
  fucR (b2805): L-fucose operon activator
